# Dihydrolipoyllysine-residue acetyltransferase component of pyruvate dehydrogenase complex (aceF, PA5016); also called Dihydrolipoamide acetyltransferase component of pyruvate dehydrogenase complex, E2

Organism: Pseudomonas aeruginosa PAO1
General function: Involved in transferase activity, transferring acyl groups
Specific function: The pyruvate dehydrogenase complex catalyzes the overall conversion of pyruvate to acetyl-CoA and CO(2). It contains multiple copies of three enzymatic components:pyruvate dehydrogenase (E1), dihydrolipoamide acetyltransferase (E2) and lipoamide dehydrogenase (E3)

## Reactions
a [pyruvate dehydrogenase E2 protein] N6-S-acetyldihydrolipoyl-L-lysine + Coenzyme A => a [pyruvate dehydrogenase E2 protein] N6-dihydrolipoyl-L-lysine + Acetyl-CoA

## Metabolites
(S)-Succinyldihydrolipoamide; Acetyl-CoA; Carbon dioxide; Coenzyme A; Dihydrolipoamide; Enzyme N6-(dihydrolipoyl)lysine; NAD; NADH; Pyruvic acid; S-Acetyldihydrolipoamide; Succinyl-CoA

## Gene Ontology
Component: macromolecular complex; protein complex; pyruvate dehydrogenase complex
Function: acetyltransferase activity; acyltransferase activity; binding; catalytic activity; dihydrolipoyllysine-residue acetyltransferase activity; protein binding; S-acetyltransferase activity; transferase activity; transferase activity, transferring acyl groups; transferase activity, transferring acyl groups other than amino-acyl groups
Process: alcohol metabolic process; glucose catabolic process; glucose metabolic process; glycolysis; hexose metabolic process; metabolic process; monosaccharide metabolic process; small molecule metabolic process